Pathway: D-erythroascorbate biosynthesis
Organism: Schizosaccharomyces pombe (strain 972 / ATCC 24843) (Fission yeast)

Class: Cofactor biosynthesis

Sub-pathway: dehydro-D-arabinono-1,4-lactone from D-arabinose
Step 2 of 2: D-arabinono-1,4-lactone oxidase, gene alo1, UniProt Q9HDX8, EC 1.1.3.37
  D-arabinono-1,4-lactone + O2 = dehydro-D-arabinono-1,4-lactone + H2O2 + H(+) [RHEA:23756]
  Cofactors: FAD
  Location: Mitochondrion membrane
